Functional roles, each with the reactions it catalyses.

Sucrose-6-phosphate hydrolase (EC 3.2.1.B3)
  H2O + Melitose => D-Fructose + Melibiose (rxn01737)
  H2O + 6-Phosphosucrose => D-glucose-6-phosphate + D-Fructose (rxn02760)
Phosphocarrier protein of PTS system
  Phosphoenolpyruvate [inside] + TRHL [outside] => Pyruvate [inside] + Trehalose 6-phosphate [inside] (rxn02005)
  D-Glucose [outside] + Phosphoenolpyruvate [inside] => Pyruvate [inside] + D-glucose-6-phosphate [inside] (rxn05226)
  Phosphoenolpyruvate [inside] + N-Acetyl-D-glucosamine [outside] <=> Pyruvate [inside] + N-Acetyl-D-glucosamine 6-phosphate [inside] (rxn05485)
  Phosphoenolpyruvate [inside] + Ursin [outside] => Pyruvate [inside] + Arbutin-6P [inside] (rxn05501)
  Phosphoenolpyruvate [inside] + D-Fructose [outside] => Pyruvate [inside] + D-fructose-1-phosphate [inside] (rxn05560)
  Phosphoenolpyruvate [inside] + Dulcose [outside] <=> Pyruvate [inside] + Galactitol 1-phosphate [inside] (rxn05567)
  Phosphoenolpyruvate [inside] + GLUM [outside] <=> Pyruvate [inside] + D-Glucosamine phosphate [inside] (rxn05569)
  Phosphoenolpyruvate [inside] + Maltose [outside] => Pyruvate [inside] + maltose-6-phosphate [inside] (rxn05607)
  Phosphoenolpyruvate [inside] + D-Mannose [outside] => Pyruvate [inside] + D-mannose-6-phosphate [inside] (rxn05610)
  Phosphoenolpyruvate [inside] + D-Mannitol [outside] => Pyruvate [inside] + D-mannitol, 1-(dihydrogenphosphate) [inside] (rxn05617)
  Phosphoenolpyruvate [inside] + Salicin [outside] => Pyruvate [inside] + Salicin-6P [inside] (rxn05647)
  Phosphoenolpyruvate [inside] + Sucrose [outside] <=> Pyruvate [inside] + 6-Phosphosucrose [inside] (rxn05655)
  Phosphoenolpyruvate [inside] + Sorbitol [outside] => Pyruvate [inside] + D-glucitol 6-phosphate [inside] (rxn10184)
Phosphoenolpyruvate-protein phosphotransferase of PTS system (EC 2.7.3.9)
  Phosphoenolpyruvate [inside] + TRHL [outside] => Pyruvate [inside] + Trehalose 6-phosphate [inside] (rxn02005)
  D-Glucose [outside] + Phosphoenolpyruvate [inside] => Pyruvate [inside] + D-glucose-6-phosphate [inside] (rxn05226)
  Phosphoenolpyruvate [inside] + N-Acetyl-D-glucosamine [outside] <=> Pyruvate [inside] + N-Acetyl-D-glucosamine 6-phosphate [inside] (rxn05485)
  Phosphoenolpyruvate [inside] + Ursin [outside] => Pyruvate [inside] + Arbutin-6P [inside] (rxn05501)
  Phosphoenolpyruvate [inside] + D-Fructose [outside] => Pyruvate [inside] + D-fructose-1-phosphate [inside] (rxn05560)
  Phosphoenolpyruvate [inside] + Dulcose [outside] <=> Pyruvate [inside] + Galactitol 1-phosphate [inside] (rxn05567)
  Phosphoenolpyruvate [inside] + GLUM [outside] <=> Pyruvate [inside] + D-Glucosamine phosphate [inside] (rxn05569)
  Phosphoenolpyruvate [inside] + Maltose [outside] => Pyruvate [inside] + maltose-6-phosphate [inside] (rxn05607)
  Phosphoenolpyruvate [inside] + D-Mannose [outside] => Pyruvate [inside] + D-mannose-6-phosphate [inside] (rxn05610)
  Phosphoenolpyruvate [inside] + D-Mannitol [outside] => Pyruvate [inside] + D-mannitol, 1-(dihydrogenphosphate) [inside] (rxn05617)
  Phosphoenolpyruvate [inside] + Salicin [outside] => Pyruvate [inside] + Salicin-6P [inside] (rxn05647)
  Phosphoenolpyruvate [inside] + Sucrose [outside] <=> Pyruvate [inside] + 6-Phosphosucrose [inside] (rxn05655)
  Phosphoenolpyruvate [inside] + Sorbitol [outside] => Pyruvate [inside] + D-glucitol 6-phosphate [inside] (rxn10184)

Name of this SEED subsystem: Sucrose-specific PTS
Class: Membrane Transport > Sugar Phosphotransferase Systems, PTS